# Sinoatrial node dysfunction and deafness
KEGG disease H02636
Category: Cardiovascular disease; Nervous system disease

Sinoatrial node dysfunction and deafness (SANDD) is a genetic disease characterized by a low heart beat and severe-to-profound deafness. A mutation of CACNA1D, encoding the Cav1.3 protein, has been identified in families with SANDD.

Genes:
  CACNA1D (calcium voltage-gated channel subunit alpha1 D)

Pathways:
  Calcium signaling pathway (hsa04020)

Networks:
  Calcium signaling (nt06528)

Classification:
  Human diseases in ICD-11 classification > 10 Diseases of the ear or mastoid process > Disorders with hearing impairment > AB50  Congenital hearing impairment
  Human diseases in ICD-11 classification > 11 Diseases of the circulatory system > Cardiac arrhythmia > Supraventricular rhythm disturbance > BC80  Supraventricular bradyarrhythmia
  Pathway-based classification of diseases > Signal transduction > nt06528  Calcium signaling

Cross-references:
  ICD-11: BC80.2 AB50
  MeSH: D001146
  OMIM: 614896

References:
  Liaqat K et al. Identification of CACNA1D variants associated with sinoatrial node dysfunction and deafness in additional Pakistani families reveals a clinical significance. J Hum Genet 64:153-160 (2019) doi:10.1038/s10038-018-0542-8
  Baig SM et al. Loss of Ca(v)1.3 (CACNA1D) function in a human channelopathy with bradycardia and congenital deafness. Nat Neurosci 14:77-84 (2011) doi:10.1038/nn.2694
